RPP1B (SGD:S000002288)
GO-CAM causal activity model. Organism: Saccharomyces cerevisiae S288C.

Annotated activities:
- RPP1B acts in cytoplasmic translation [mutant phenotype: PMID 1601875]
- RPP1B acts in positive regulation of protein kinase activity [sequence similarity: PMID 24391917]
- RPP1B has protein kinase activator activity [sequence similarity: PMID 24391917]
- RPP1B has structural constituent of ribosome [direct assay: PMID 22096102]
Other statements:
- RPP1B (located in fungal-type vacuole) [high throughput direct assay: PMID 26928762]
- RPP1B (part of cytosolic large ribosomal subunit) [direct assay: PMID 22096102]